(R)-Amygdalin (cpd01356) in ModelSEED biochemistry

formula C20H27NO11, charge 0, mass 457.0; SMILES N#C[C@H](O[C@@H]1O[C@H](CO[C@@H]2O[C@H](CO)[C@@H](O)[C@H](O)[C@H]2O)[C@@H](O)[C@H](O)[C@H]1O)c1ccccc1; InChIKey XUCIJNAGGSZNQT-JHSLDZJXSA-N

Synonyms: (-)-D-mandelonitrile beta-D-gentiobioside; (2R)-[(6-O-beta-D-glucopyranosyl-beta-D-glucopyranosyl)oxy](phenyl)acetonitrile; (R)-Amygdaloside; (R)-Laenitrile; (R)-alpha-((6-O-beta-D-glucopyranosyl-beta-D- glucopyranosyl)oxy)benzeneacetonitrile; (R)-amygdaloside; (R)-laenitrile; Amygdalin

KEGG C08325, G00273; MetaCyc CPD-1125; ChEBI 17019

Formed in:
- D-Glucose + (R)-Prunasin <=> H2O + (R)-Amygdalin (rxn02139, EC 3.2.1.117)
- beta-D-Glucose + (R)-Prunasin <=> H2O + (R)-Amygdalin (rxn15386, EC 3.2.1.117)
- (R)-Prunasin + alpha-D-Glucose <=> H2O + (R)-Amygdalin (rxn15387, EC 3.2.1.117)
- UDP-glucose + (R)-Prunasin <=> UDP + H+ + (R)-Amygdalin (rxn40387)
Consumed in:
- H2O + (R)-Amygdalin <=> Mandelonitrile + Gentiobiose (rxn44908, EC 3.2.1.119)